A lipid-related gene of Mus musculus (LIPID MAPS Proteome Database).

EC Number: 1.14.13.15
Catalytic Activity: 5-beta-cholestane-3-alpha,7-alpha,12-alpha- triol + 3 NADPH + 3 O(2) = (25R)-3-alpha,7-alpha,12-alpha- trihydroxy-5-beta-cholestan-26-oate + 3 NADP(+) + 4 H(2)O.
Cofactor: Name=heme; Xref=ChEBI:CHEBI:30413; Evidence={ECO:0000250};
Function: Catalyzes the first step in the oxidation of the side chain of sterol intermediates; the 27-hydroxylation of 5-beta- cholestane-3-alpha,7-alpha,12-alpha-triol. Has also a vitamin D3- 25-hydroxylase activity (By similarity). {ECO:0000250}.
Pathway: Hormone biosynthesis; cholecalciferol biosynthesis.
Ptm: Acetylation of Lys-125 and Lys-285 is observed in liver mitochondria from fasted mice but not from fed mice. {ECO:0000269 PubMed:23576753}.
Similarity: Belongs to the cytochrome P450 family. {ECO:0000305}.
Subcellular Location: Mitochondrion membrane {ECO:0000250}.
KEGG pathways: PPAR signaling pathway; Primary bile acid biosynthesis
GO function: cholestanetriol 26-monooxygenase activity (IEA); cholesterol 26-hydroxylase activity (IEA); heme binding (IEA); iron ion binding (IEA); vitamin D3 25-hydroxylase activity (IEA)
GO process: cholesterol metabolic process (IEA)
GO component: mitochondrial inner membrane (IDA); mitochondrion (IDA)
Domains: Cytochrome P450; Cytochrome P450, E-class, group I; Cytochrome P450, conserved site

This is Cyp27a1, cytochrome P450, family 27, subfamily a, polypeptide 1 (Mus musculus).